Pathway: urea cycle
Organism: Glycine max (Soybean) (Glycine hispida)

Class: Nitrogen metabolism

Sub-pathway: L-ornithine and urea from L-arginine
Step 1 of 1: Arginase 2, chloroplastic/mitochondrial, gene AG1, UniProt O49046, EC 3.5.3.1, 3.5.3.11
  L-arginine + H2O = urea + L-ornithine [RHEA:20569]
  agmatine + H2O = urea + putrescine [RHEA:13929]
  Cofactors: Mn(2+)
  Location: Mitochondrion. Plastid, chloroplast
  Function: Hydrolyzes L-arginine to urea and L-ornithine; the former is involved in recycling of nitrogen into ammonium and the latter feeds back into the urea cycle or serves as a precursor for polyamine and proline synthesis. Also acts as an agmatinase, converting agmatine to putrescine. Binds phosphatidic acid.
  Evidence for the pathway: by similarity
